Pathway figure: An NQO1-Initiated and p53-Independent Apoptotic Pathway Determines the Anti-Tumor Effect of Tanshinone IIA against Non-Small Cell Lung Cancer
Paper: An NQO1-Initiated and p53-Independent Apoptotic Pathway Determines the Anti-Tumor Effect of Tanshinone IIA against Non-Small Cell Lung Cancer. Fang Liu, et al. PLoS One. 2012;7(7):e42138. PMC3407158, F9
Automatic matches of the figure's words to Mus musculus gene names (unchecked): oh, Nqo1, Bax

Caption: TSA induces apoptotic cell death of NSCLC cells via a unique NQO1-initiated and ROS-mediated activation of a p53 independent but caspase dependent mitochondrial apoptotic pathway.
